Reaction catalysed:
- oxaloacetate + acetyl-CoA + ADP + phosphate = citrate + ATP + CoA
Rhea reactions: oxaloacetate + acetyl-CoA + ADP + phosphate = citrate + ATP + CoA (RHEA:21160)
Cofactors recorded on its proteins: Mg(2+) (5)

Swiss-Prot proteins (20 in 12 organisms):
- Arabidopsis thaliana (Mouse-ear cress): ACLA-1 (Q9SGY2), ACLA-2 (O22718), ACLA-3 (O80526), ACLB-1 (Q9C522), ACLB-2 (Q9FGX1)
- Bos taurus (Bovine): ACLY (Q32PF2)
- Caenorhabditis elegans: acly-1 (P53585)
- Dictyostelium discoideum (Social amoeba): acly (Q54YA0)
- Homo sapiens (Human): ACLY (P53396)
- Mus musculus (Mouse): Acly (Q91V92)
- Neurospora crassa (strain ATCC 24698 / 74-OR23-1A / CBS 708.71 / DSM 1257 / FGSC 987): B14D6.310 (Q8X097)
- Oryza sativa subsp. japonica (Rice): ACLA-1 (Q53JY8), ACLA-2 (Q2QZ86), ACLA-3 (Q2QNG7), ACLB-1 (Q93VT8)
- Ovis aries (Sheep): ACLY (Q2TCH3)
- Rattus norvegicus (Rat): Acly (P16638)
- Schizosaccharomyces pombe (strain 972 / ATCC 24843) (Fission yeast): SPBC1703.07 (Q9P7W3), SPAC22A12.16 (O13907)
- Sordaria macrospora (strain ATCC MYA-333 / DSM 997 / K(L3346) / K-hell): ACL1 (O93988)

This is EC 2.3.3.8, ATP citrate synthase.
Other names: acetyl-CoA:oxaloacetate acetyltransferase (isomerizing; ADP-phosphorylating); adenosine triphosphate citrate lyase; ATP:citrate oxaloacetate-lyase [(pro-S)-CH2COO(-)->acetyl-CoA] (ATP-dephosphorylating); ATP citrate (pro-S)-lyase; ATP-citrate (pro-S-)-lyase; ATP-citric lyase; citrate-ATP lyase; citrate cleavage enzyme; citric cleavage enzyme
Class: Transferases (EC 2.-.-.-) > Acyltransferases (EC 2.3.-.-) > Acyl groups converted into alkyl groups on transfer (EC 2.3.3.-)
Comments:
- The enzyme can be dissociated into components, two of which are identical with EC 4.1.3.34 and EC 6.2.1.18.
- Formerly EC 4.1.3.8.
